SPEM1 (Homo sapiens): relations recorded in Comparative Toxicogenomics Database

SPEM1 is affected by Resveratrol [PMID 23557933]; benzo[a]pyrene [PMID 27901495]; cadmium dichloride [PMID 21457566]; maleic acid [PMID 28392987]; valproic acid [PMID 29154799].